Organisms with evidence: Arabidopsis thaliana, Catharanthus roseus, Fagopyrum esculentum
Source: PlantCyc 17.0

Steps:
1. salicylate + dioxygen + NADH + H+ => gentisate + NAD+ + H2O (EC 1.14.13.172)
   no enzyme is linked to this step in the database
2. gentisate + UDP-α-D-glucose => 2,5-dihydroxybenzoate 5-O-β-D-glucoside + UDP + H+ (EC 2.4.1)
   enzyme: 2,5-DHBA UDP-glucosyltransferase [Arabidopsis thaliana], encoded by UGT89B1 (AT1G73880)
   enzyme: 2,5-DHBA UDP-glucosyltransferase [Arabidopsis thaliana], encoded by UGT71B1 (AT3G21750); evidence: PMID 11641410. Note: UGT71B1 is a glucosyltransferase that can attach glucose to a number of hydroxylated phenolic compounds as well as quercetins [PMID 15352060] in vitro. To date, the subcellular location of this protein has not been identified and its biological role has not been established in vivo. Nevertheless, its in vitro ability to target gentisate, a derivative of salicylate, as well quercetin indicates that it could potentially play a role in plant defense [PMID 11641410, 15352060].

Genes (2): UGT89B1, UGT71B1

Pathway name: salicylate glucosides biosynthesis II

Identifier: PWY-6623
Pathway class: Salicylate Glycosylation
Expected taxonomic range: Catharanthus roseus; Fagopyrum esculentum; Arabidopsis thaliana
References: PMID 18248508, 9573207

Summary:
General Background Salicylic acid (salicylate; SA) is an aromatic compound commonly found throughout the plant kingdom that is also found in some bacteria. In plants SA affects numerous biological and physiological processes, including plant defense (via the systematic acquired resistance system [PMID 15283665, 12873532]), allelopathy, flowering, and stomatal movement. Given its important signaling role, plants often chemically modify SA by attaching glycosyl, methyl, or other groups to SA to alters its activity, volatility, or other properties. The formation of 2,5-dihydroxybenzoate 5-O-β-D-glucoside is believed to be a detoxification response by plants to prevent the over-accumulation of toxic levels of SA. Several physiological problems can result from excess SA. For instance, in Fagopyrum esculentum high levels of SA diminish the level of H+-efflux and thus completely eliminate potassium uptake in the roots. About This Pathway 2,5-dihydroxybenzoate 5-O-β-D-glucoside has been identified as an SA-metabolite in several species to date, including Fagopyrum esculentum, Cassia absus, Picnomon acarna, and boron-deprived Helianthus annuus. Early work on the formation of 2,5-dihydroxybenzoate 5-O-β-D-glucoside in Fagopyrum esculentum identified the proper ordering of the intermediates in the pathway and suggested that the reactions were likely catalyzed by an NADH-dependent monooxygenase and a gentisic acid β-D-glucosyltransferase. These enzymes may act cooperatively based on the observation that gentisate was never found alone but was always accompanied by 2,5-dihydroxybenzoate 5-O-β-D-glucoside. Enzymatic assays performed using protein extracts from Fagopyrum esculentum indicated that the glucosyltransferase activity was SA-inducible, and that its specific activity reached a level of 48.8 pKat in extracts generated following 14 hrs of incubation. Unfortunately, neither enzyme from this species was cloned. However, an Arabidopsis glucosyltransferase capable of acting on gentisate was identified through an in vitro assay. It acts on several other compounds in vitro, so it is unclear whether this does promote the formation of 2,5-dihydroxybenzoate 5-O-β-D-glucoside in planta, however, this compound has been found in Arabidopsis plants with a mutation in UGT74F2. 2,5-dihydroxybenzoate 5-O-β-D-glucoside may not be a standard SA-metabolite in Arabidopsis, but, it appears that when the two other SA-glucosylation pathways (I and III) are blocked, Arabidopsis enzymes can detoxify SA through this alternative route [PMID 18248508]. Interestingly, although radiotracer studies indicate that this pathway does occur in plants [PMID 18248508], no plant enzyme catalyzing the conversion of salicylate to gentisate has been identified yet, despite the fact that bacterial enymzes that carry out his reaction have been characterized [PMID 9573207].
